AMP biosynthesis via salvage pathway in Shewanella loihica (strain ATCC BAA-1088 / PV-4)

Class: Purine metabolism

Sub-pathway: AMP from ADP
Step 1 of 1: Adenylate kinase, gene adk (Shew_2230), UniProt A3QF48, EC 2.7.4.3
  AMP + ATP = 2 ADP [RHEA:12973]
  Location: Cytoplasm
  Function: Catalyzes the reversible transfer of the terminal phosphate group between ATP and AMP. Plays an important role in cellular energy homeostasis and in adenine nucleotide metabolism.
  Evidence for the pathway: by sequence model

Sub-pathway: AMP from adenine
Step 1 of 1: Adenine phosphoribosyltransferase, gene apt (Shew_2236), UniProt A3QF54, EC 2.4.2.7
  AMP + diphosphate = 5-phospho-alpha-D-ribose 1-diphosphate + adenine [RHEA:16609]
  Location: Cytoplasm
  Evidence for the pathway: by sequence model
